Organism: Nostoc punctiforme (strain ATCC 29133 / PCC 73102)

Sub-pathway: L-tryptophan from chorismate
Step 3 of 5: N-(5'-phosphoribosyl)anthranilate isomerase, gene trpF (Npun_F1706), UniProt B2J1L6, EC 5.3.1.24
  N-(5-phospho-beta-D-ribosyl)anthranilate = 1-(2-carboxyphenylamino)-1-deoxy-D-ribulose 5-phosphate [RHEA:21540]
  Evidence for the pathway: by sequence model

Pathway: L-tryptophan biosynthesis (amino-acid biosynthesis) in Nostoc punctiforme (strain ATCC 29133 / PCC 73102).
